RHEA:41656: sanguinarine reductase

Enzyme classification: EC 1.3.1.107, sanguinarine reductase
Equation: dihydrosanguinarine + NADP(+) = sanguinarine + NADPH
Participants:
- dihydrosanguinarine: CHEBI:17209; formula C20H15NO4, charge 0; SMILES CN1Cc2c(ccc3c2OCO3)-c2ccc3cc4c(cc3c21)OCO4
- NADP(+) [NADP(3−)]: CHEBI:58349; formula C21H25N7O17P3, charge -3; SMILES NC(=O)c1ccc[n+]([C@@H]2O[C@H](COP(=O)([O-])OP(=O)([O-])OC[C@H]3O[C@@H](n4cnc5c(N)ncnc54)[C@H](OP(=O)([O-])[O-])[C@@H]3O)[C@@H](O)[C@H]2O)c1
- sanguinarine: CHEBI:17183; formula C20H14NO4, charge 1; SMILES C[n+]1cc2c3c(ccc2c2ccc4cc5c(cc4c21)OCO5)OCO3
- NADPH [NADPH(4−)]: CHEBI:57783; formula C21H26N7O17P3, charge -4; SMILES NC(=O)C1=CN([C@@H]2O[C@H](COP(=O)([O-])OP(=O)([O-])OC[C@H]3O[C@@H](n4cnc5c(N)ncnc54)[C@H](OP(=O)([O-])[O-])[C@@H]3O)[C@@H](O)[C@H]2O)C=CC1
Reaction SMILES (left to right): CN1C/C2=C(/C=C\C3=C2OCO3)C2=C1\C1=C\C3=C(/C=C1/C=C\2)OCO3.NC(=O)C1=CC=C[N+]([C@@H]2O[C@H](COP(=O)([O-])OP(=O)([O-])OC[C@H]3O[C@@H](N4C=NC5=C4N=CN=C5N)[C@H](OP(=O)([O-])[O-])[C@@H]3O)[C@@H](O)[C@H]2O)=C1>>C[N+]1=CC2=C(C=CC3=C2OCO3)C2=C1C1=C(C=C2)C=C2OCOC2=C1.NC(=O)C1=CN([C@@H]2O[C@H](COP(=O)([O-])OP(=O)([O-])OC[C@H]3O[C@@H](N4C=NC5=C4N=CN=C5N)[C@H](OP(=O)([O-])[O-])[C@@H]3O)[C@@H](O)[C@H]2O)C=CC1
Status: approved, chemically balanced.
Cross-references: MetaCyc RXN-9276; KEGG R10799

Enzymes curated in Swiss-Prot (1 proteins, 1 organisms):
- Eschscholzia californica (California poppy): SARED1, Sanguinarine reductase (D5JWB3; experimental; PMID:17080644, PMID:20378534)

Literature: PMID:17080644, PMID:20378534
